2-methylcitrate synthase (prpC, b0333, UniProt P31660); also called Citrate synthase 2, Methylcitrate synthase

Organism: Escherichia coli K-12 MG1655
EC: 2.3.3.5, 2.3.3.16
General function: Involved in transferase activity, transferring acyl groups, acyl groups converted into alkyl on transfer
Specific function: Catalyzes the synthesis of 2-methylcitrate from propionyl-CoA and oxaloacetate. Also catalyzes the condensation of oxaloacetate with acetyl-CoA but with a lower specificity

Reactions
Propionyl-CoA + Water + Oxalacetic acid => Coenzyme A + Hydrogen ion + 2-Methylcitric acid + Methylcitric acid

Metabolites
(2R,3S)-2-Hydroxybutane-1,2,3-tricarboxylate; Coenzyme A; Hydrogen ion; Methylcitric acid; Oxalacetic acid; Propionyl-CoA; Water

Gene Ontology
Component: cell part; cytoplasm; intracellular part
Function: catalytic activity; transferase activity; transferase activity, transferring acyl groups; transferase activity, transferring acyl groups, acyl groups converted into alkyl on transfer
Process: acetyl-CoA catabolic process; acetyl-CoA metabolic process; carbohydrate metabolic process; cellular carbohydrate metabolic process; cellular metabolic process; coenzyme metabolic process; cofactor metabolic process; metabolic process; primary metabolic process; tricarboxylic acid cycle

References
PMID 9278503, PMID 16738553, PMID 8508809, PMID 9325432